Left side:
- decan-1-ol: CHEBI:28903; formula C10H22O, charge 0; SMILES CCCCCCCCCCO
- (9Z)-octadecenoyl-CoA [oleoyl-CoA(4−)]: CHEBI:57387; formula C39H64N7O17P3S, charge -4; SMILES CCCCCCCC/C=C\CCCCCCCC(=O)SCCNC(=O)CCNC(=O)[C@H](O)C(C)(C)COP(=O)([O-])OP(=O)([O-])OC[C@H]1O[C@@H](n2cnc3c(N)ncnc32)[C@H](O)[C@@H]1OP(=O)([O-])[O-]
Right side:
- decyl (9Z)-octadecenoate [decyl oleate]: CHEBI:75620; formula C28H54O2, charge 0; SMILES CCCCCCCC/C=C\CCCCCCCC(=O)OCCCCCCCCCC
- CoA [coenzyme A(4−)]: CHEBI:57287; formula C21H32N7O16P3S, charge -4; SMILES CC(C)(COP(=O)([O-])OP(=O)([O-])OC[C@H]1O[C@@H](n2cnc3c(N)ncnc32)[C@H](O)[C@@H]1OP(=O)([O-])[O-])[C@@H](O)C(=O)NCCC(=O)NCCS
Reaction SMILES (left to right): CCCCCCCCCCO.CCCCCCCC/C=C\CCCCCCCC(=O)SCCNC(=O)CCNC(=O)[C@H](O)C(C)(C)COP(=O)([O-])OP(=O)([O-])OC[C@H]1O[C@@H](N2C=NC3=C2N=CN=C3N)[C@H](O)[C@@H]1OP(=O)([O-])[O-]>>CCCCCCCC/C=C\CCCCCCCC(=O)OCCCCCCCCCC.CC(C)(COP(=O)([O-])OP(=O)([O-])OC[C@H]1O[C@@H](N2C=NC3=C2N=CN=C3N)[C@H](O)[C@@H]1OP(=O)([O-])[O-])[C@@H](O)C(=O)NCCC(=O)NCCS
Status: approved, chemically balanced.

Enzymes curated in Swiss-Prot (2 proteins, 2 organisms):
- Homo sapiens (Human): AWAT1, Acyl-CoA wax alcohol acyltransferase 1 (Q58HT5; physiological direction left-to-right; experimental; PMID:15671038)
- Mus musculus (Mouse): Awat1, Acyl-CoA wax alcohol acyltransferase 1 (A2ADU9; physiological direction left-to-right; by similarity)

Literature: PMID:15671038

These participants make up RHEA:38223: decan-1-ol + (9Z)-octadecenoyl-CoA = decyl (9Z)-octadecenoate + CoA
Specific form of: a medium-chain primary fatty alcohol + a fatty acyl-CoA = a medium-chain alcohol wax ester + CoA (RHEA:85935)
